capsular polysaccharide biosynthetic gene cluster from Klebsiella pneumoniae (MIBiG BGC0000733)

Organism: Klebsiella pneumoniae (NCBI taxon 573)
Biosynthetic class: saccharide
Locus: AB289650.1
Annotation: completeness unknown, quality questionable.

Compounds
- capsular polysaccharide: C36H60O32, 1004.3068 Da; SMILES C(C1C(C(C(C(O1)OC2C(C(OC(C2OC3C(C(C(C(O3)C(=O)O)OC4C(C(C(C(O4)CO)O)O)O)O)O)OC5C(OC(C(C5O)O)OCC6C(C(C(C(O6)O)O)O)O)CO)CO)O)O)O)O)O; database ids pubchem:3083199

Genes, in cluster order
- galF (BAF47056.1): UDP-glucose pyrophosphorylase. predicted role: biosynthetic, additional; domains NTP_transf_3
- acidPPc (BAF47057.1): acid phosphatase homologue
- wzi (BAF47058.1): surface assembly of capsule
- wza (BAF47059.1): multimeric putative translocation channel. predicted role: transport; domains Poly_export
- wzb (BAF47060.1): protein tyrosine phosphatase
- wzc (BAF47061.1): putative transmembrane protein. predicted role: biosynthetic, additional
- BAF47062.1: putative glycosyltransferase. predicted role: biosynthetic, additional; domains Glycos_transf_1
- wzx (BAF47063.1): flippase
- wzy_K54 (BAF47064.1): serotype K54 polymerase
- BAF47065.1: putative acetyltransferase. predicted role: biosynthetic, additional
- BAF47066.1: putative glycosyltransferase. predicted role: biosynthetic, additional; domains Glycos_transf_2
- BAF47067.1: GDP-D-mannose dehydratase. predicted role: biosynthetic, additional; domains RmlD_sub_bind
- BAF47068.1: GDP-fucose synthetase. predicted role: biosynthetic, additional; domains RmlD_sub_bind
- BAF47069.1: putative GDP-mannose
- BAF47070.1: putative glycosyl transferase. predicted role: biosynthetic, additional; domains Glycos_transf_1
- BAF47071.1: putative CPS biosynthesis glycosyltransferase. predicted role: biosynthetic, additional; domains Bac_transf
- gnd (BAF47072.1): 6-phosphogluconate dehydrogenase. predicted role: biosynthetic, additional

References: PMID 17599305